The P21 Holin S (P21 Holin) Family (TC 1.E.1)

Transporter Classification Database family. Class 1: Channels/Pores; subclass 1.E: Holins. Superfamily: Holin Holin II Superfamily. 11 transport systems.

1.E.1.1.1  Lysis protein S; also called ''pinholin'' or pinholin S(21)68, of 71 aas and 2 TMSs. It forms small heptameric pores that depolarize the membrane (Park et al., 2007; Pang et al., 2009). This holin is of topological Class II, forming 2 TMSs, with the N- and C-termini inside (Park et al. 2006). TMS1 partially externalizes from the lipid bilayer regulates channel-formation and interacts with the membrane surface, whereas TMS2 remains buried in the lipid bilayer in the active conformation and forms the pore (Ahammad et al. 2019). Pinholin S(21)68 triggers the lytic cycle of bacteriophage phi21 in infected Escherichia coli. Activated transmembrane dimers oligomerize into small holes and uncouple the proton gradient. Structural models have been proposed for (1) the oligomeric pinhole (right-handed heptameric TMD2 bundle), (2) the active dimer (right-handed Gly-zipped TMD2/TMD2 dimer), and (3) the full-length pinholin protein before being triggered (Gly-zipped TMD2/TMD1-TMD1/TMD2 dimer in a line) (Steger et al. 2020). The TMSs are α-helical rather than pi or 310-helices which have been observed in other channel forming proteins (Drew et al. 2021). Pinholin S(21) mutations induce structural, topological and conformational changes (Ahammad et al. 2021). The helical tilt angle and dynamic properties of the transmembrane domains of pinholin S2168 have been determined using mechanical alignment EPR spectroscopy (Khan et al. 2023).
  Example: Lysis protein S (71 aas; P27360) [E. coli, phage P21]
  Protein: S (P27360) - Antiholin - Enterobacteria phage P21 (Bacteriophage 21) (Bacteriophage P21) - 2 TMS - Cell membrane / Multi-pass membrane protein
  PMIDs: 2019562
  Pfam: PF04971

1.E.1.1.2  Lysis protein S. Identical to EssD, a holin from lambdoid prophage DLP12 with two TMSs (Srividhya and Krishnaswamy 2007).
  Example: Lysis protein S (71aas; P77237) [E. coli]
  Substrates: molecule
  Protein: essQ (P77237) - Prophage lysis protein S homolog EssQ - Escherichia coli (strain K12) - 2 TMS - Secreted
  PMIDs: 9097039, 9278503, 16738553
  Pfam: PF04971

1.E.1.1.3  Holin of 68 aas and 1 TMS. Deleting the lysis module, encoding the holin, lysin and two spanins, increases outer membrane vesicle (OMV) production, suggesting that during evolution this operon has been domesticated to regulate vesiculation, possibly through the elimination of non-recyclable peptidoglycan fragments (Pasqua et al. 2021). The expression of the lysis module is negatively regulated by environmental stress stimuli as high osmolarity, low pH and low temperature (Pasqua et al. 2021).
  Example: Holin of E. coli phage H-19B (68 aas; AAD04658) [E. coli phage H-19B]
  Substrates: molecule
  Protein: O48430 - Putative holin protein S - Bacteriophage H19B - 1 TMS - Secreted
  PMIDs: 9680214, 9858702
  Pfam: PF04971

1.E.1.1.4  Lysis S family holin protein
  Example: Lysis S holin of E. coli [Bacteria]
  Substrates: molecule
  Protein: B1XBH4 - Lysis S family protein - Escherichia coli (strain K12 / DH10B) - 2 TMS

1.E.1.1.5  Hypothetical protein, HP
  Example: HP of Cronobacter sakazakii [Bacteria]
  Protein: A7MNN3 - Putative uncharacterized protein - Cronobacter sakazakii (strain ATCC BAA-894) - 1 TMS

1.E.1.1.6  Holin of 62 aas and 1 TMS
  Example: Putative holin of Hamiltonella defensa [γ-Proteobacteria]
  Substrates: molecule
  Protein: C4K561 - Phage holin - Hamiltonella defensa subsp. Acyrthosiphon pisum (strain 5AT) - 1 TMS

1.E.1.1.7  Lysis S family protein with fused N-terminal holin domain of 2 - 3 TMSs; 720 aas
  Example: Holin-Lysis S fusion protein of E. coli [Proteobacteria]
  Substrates: molecule
  Protein: M8KG08 - Lysis S family protein - Escherichia coli MP021552.12 - 1 TMS

1.E.1.1.8  Holin of 86 aas and 1 TMS.
  Example: Holin of Pectobacterium polonicum
  Substrates: protein
  Protein: TKY80222.1 - holin - Pectobacterium polonicum - 1 TMS

1.E.1.1.9  Putative uncharacterized holin of 75 aas and 1 or 2 TMSs. Shows extensive similarity to members of TC family 1.E.25.
  Example: Holin of Salmonella enterica
  Protein: ECY3018204.1 - hypothetical protein AT630_13190 - Salmonella enterica subsp. enterica serovar Montevideo - 1 TMS

1.E.1.1.14  
  Substrates: halide anion, chloride, sulfate

1.E.1.7.6  Uncharacterized protein of 931 aas with 7 N-terminal TMSs.
  Example: Eukaryota Sar UP of Cafeteria roenbergensis